MNXR162250: Phospholipase D (16:0/18:3(6Z,9Z,12Z)) (phosphatidylethanolamine)

Reaction: 1-hexadecanoyl-2-6,9,12-octadecatrienoyl-sn-glycerol-3-phosphate + ethanolamine = Phosphatidylethanolamine(16:0/18:3(6Z,9Z,12Z)) + H2O
Not balanced or not checked.
Compounds:
- 1-hexadecanoyl-2-6,9,12-octadecatrienoyl-sn-glycerol-3-phosphate (MNXM1093529; biggM:pa160183n6)
- ethanolamine (MNXM218; chebi:57603), C2H8NO, charge 1, SMILES [NH3+]CCO
- Phosphatidylethanolamine(16:0/18:3(6Z,9Z,12Z)) (MNXM1093851; biggM:pe160183n6)
- H2O (WATER; mnx:WATER), H2O, charge 0, SMILES [H]O[H]

The same reaction in each source database:
- BiGG PLDPE_PALM_GLNA_c (Phospholipase D (16:0/18:3(6Z,9Z,12Z)) (phosphatidylethanolamine)): Ethanolamine + H+ + 1-hexadecanoyl-2-6,9,12-octadecatrienoyl-sn-glycerol-3-phosphate = H2O H2O + Phosphatidylethanolamine(16:0/18:3(6Z,9Z,12Z))
